Pathway: pyridoxine 5'-phosphate biosynthesis
Organism: Yersinia pseudotuberculosis serotype O:1b (strain IP 31758)

Class: Cofactor biosynthesis

Sub-pathway: pyridoxine 5'-phosphate from D-erythrose 4-phosphate
Step 2 of 5: Erythronate-4-phosphate dehydrogenase, gene pdxB (YpsIP31758_1418), UniProt A7FGL9, EC 1.1.1.290
  4-phospho-D-erythronate + NAD(+) = (R)-3-hydroxy-2-oxo-4-phosphooxybutanoate + NADH + H(+) [RHEA:18829]
  Location: Cytoplasm
  Function: Catalyzes the oxidation of erythronate-4-phosphate to 3-hydroxy-2-oxo-4-phosphonooxybutanoate.
  Evidence for the pathway: by sequence model
Step 3 of 5: Phosphoserine aminotransferase, gene serC (YpsIP31758_2583), UniProt A7FJX0, EC 2.6.1.52
  O-phospho-L-serine + 2-oxoglutarate = 3-phosphooxypyruvate + L-glutamate [RHEA:14329]
  4-(phosphooxy)-L-threonine + 2-oxoglutarate = (R)-3-hydroxy-2-oxo-4-phosphooxybutanoate + L-glutamate [RHEA:16573]
  Cofactors: pyridoxal 5'-phosphate
  Location: Cytoplasm
  Function: Catalyzes the reversible conversion of 3-phosphohydroxypyruvate to phosphoserine and of 3-hydroxy-2-oxo-4-phosphonooxybutanoate to phosphohydroxythreonine.
  Evidence for the pathway: by sequence model
Step 4 of 5: 4-hydroxythreonine-4-phosphate dehydrogenase, gene pdxA (YpsIP31758_3443), UniProt A7FMC0, EC 1.1.1.262
  4-(phosphooxy)-L-threonine + NAD(+) = 3-amino-2-oxopropyl phosphate + CO2 + NADH [RHEA:32275]
  Cofactors: Zn(2+), Mg(2+), Co(2+)
  Location: Cytoplasm
  Function: Catalyzes the NAD(P)-dependent oxidation of 4-(phosphooxy)-L-threonine (HTP) into 2-amino-3-oxo-4-(phosphooxy)butyric acid which spontaneously decarboxylates to form 3-amino-2-oxopropyl phosphate (AHAP).
  Evidence for the pathway: by sequence model
